Target: CRH
Organism: Homo sapiens
Identifier: P06850
Protein name: Corticotropin-releasing hormone

Regulation collected from pathway and interaction resources:
ESR1 (Estrogen receptor) activates CRH [SPIKE, Wang; PMID 8408641]
Signalling regulators without a cited paper, each activates CRH: ADCYAP1, AVP, GCG, GRK3, NTS, PRL [Wang]
Signalling regulators without a cited paper, each inhibits CRH: CREM, CRHBP, NPPA [Wang]
NR3C1 (Glucocorticoid receptor) represses transcription of CRH [ExTRI, NTNU.Curated, PAZAR; PMID 10517666, 15112058, 18006628, 22039522, 22232675, 23671328, 24065704, 24346134, 8491092, 9099914, 8833660]
ESR1 (Estrogen receptor) inhibits (majority of sources) or activates CRH [DoRothEA-A, ExTRI, PAZAR, SIGNOR, TRRUST, DoRothEA confidence A; PMID 12161509, 15126558, 15564578, 17947358, 18404132, 18597742, 8408641, 9408232]
CREB1 (Cyclic AMP-responsive element-binding protein 1) induces transcription of CRH [ExTRI, HOCOMOCO, KEGG, NTNU.Curated, PAZAR, DoRothEA confidence C; PMID 12062896, 16740657, 17289845, 19416907, 20472145, 24065704, 10319317]
ESR2 (Estrogen receptor beta) activates (majority of sources) or inhibits CRH [ExTRI, SIGNOR, TRRUST, DoRothEA confidence D; PMID 12161509, 15564578, 17947358, 18597742, 8408641]
NR4A2 (Nuclear receptor subfamily 4 group A member 2) induces transcription of CRH [ExTRI, TRRUST, DoRothEA confidence D; PMID 11315917, 12114266, 15063754]
REST (RE1-silencing transcription factor) represses transcription of CRH [ENCODE-proximal, ExTRI, GEREDB, NTNU.Curated; PMID 11278361, 19846118, 20071535]
RARA (Retinoic acid receptor alpha) induces transcription of CRH [ExTRI, TRRUST, DoRothEA confidence D; PMID 19596122, 24346134]
AR (Androgen receptor) represses transcription of CRH [ExTRI, GEREDB, SIGNOR, TRRUST, DoRothEA confidence D; PMID 16446741]
CEBPG (CCAAT/enhancer-binding protein gamma) induces transcription of CRH [ExTRI, NTNU.Curated; PMID 9406848]
MECP2 (Methyl-CpG-binding protein 2) represses transcription of CRH [SIGNOR; PMID 17108082]
PGR (Progesterone receptor) represses transcription of CRH [ExTRI, GEREDB, NTNU.Curated; PMID 15112058]
Binding partners, no direction known: CREB3 [KEGG]; CRH [HINT, HPRD; PMID 18801728, 20966082, 9178757]

Intercellular roles and location: extracellular, intracellular, ligand, secreted, transmembrane
NetPath pathways: Corticotropin-releasing hormone (CRH)